MNXR189812: Phosphatidylinositol 4-phosphate 3-kinase

Reaction: 1-Phosphatidyl-1D-myo-inositol 4-phosphate (Homo sapiens) (MNXM1103886) + ATP (MNXM3) = Phosphatidylinositol-3,4-bisphosphate (Homo sapiens) (MNXM1104261) + H(+) (MNXM1) + ADP (MNXM40333)
Mass and charge balanced.
Compounds:
- 1-Phosphatidyl-1D-myo-inositol 4-phosphate (Homo sapiens) (MNXM1103886; biggM:pail4p_hs), C11H15O16P2*2, charge -3, SMILES [*]C(=O)OC[C@H](COP(=O)([O-])O[C@H]1[C@H](O)[C@@H](O)[C@H](OP(=O)([O-])[O-])[C@@H](O)[C@H]1O)OC([*])=O
- ATP (MNXM3; chebi:30616), C10H12N5O13P3, charge -4, SMILES NC1=NC=NC2=C1N=CN2[C@@H]1O[C@H](COP(=O)([O-])OP(=O)([O-])OP(=O)([O-])[O-])[C@@H](O)[C@H]1O
- Phosphatidylinositol-3,4-bisphosphate (Homo sapiens) (MNXM1104261; biggM:pail34p_hs), C11H14O19P3*2, charge -5, SMILES [*]C(=O)OC[C@H](COP(=O)([O-])O[C@H]1[C@H](O)[C@@H](O)[C@H](OP(=O)([O-])[O-])[C@@H](OP(=O)([O-])[O-])[C@H]1O)OC([*])=O
- H(+) (MNXM1; mnx:PROTON), H, charge 1, SMILES [H+]
- ADP (MNXM40333; chebi:456216), C10H12N5O10P2, charge -3, SMILES NC1=NC=NC2=C1N=CN2[C@@H]1O[C@H](COP(=O)([O-])OP(=O)([O-])[O-])[C@@H](O)[C@H]1O

The same reaction in each source database:
- BiGG PI4P3K (Phosphatidylinositol 4-phosphate 3-kinase): ADP C10H12N5O10P2 + H+ + Phosphatidylinositol-3,4-bisphosphate (Homo sapiens) = ATP C10H12N5O13P3 + 1-Phosphatidyl-1D-myo-inositol 4-phosphate (Homo sapiens)
- BiGG PI4P3Ker (Phosphatidylinositol 4-phosphate 3-kinase, endoplasmic reticulum): H+ + ADP C10H12N5O10P2 + Phosphatidylinositol-3,4-bisphosphate (Homo sapiens) = ATP C10H12N5O13P3 + 1-Phosphatidyl-1D-myo-inositol 4-phosphate (Homo sapiens)
- BiGG PI4P3Kn (Phosphatidylinositol 4-phosphate 3-kinase, nuclear): ADP C10H12N5O10P2 + H+ + Phosphatidylinositol-3,4-bisphosphate (Homo sapiens) = ATP C10H12N5O13P3 + 1-Phosphatidyl-1D-myo-inositol 4-phosphate (Homo sapiens)
